Ligand: TARM1
Organism: Homo sapiens
Protein name: T-cell-interacting, activating receptor on myeloid cells protein 1

Receptors in cell-cell communication lists:
OSCAR (Osteoclast-associated immunoglobulin-like receptor): listed by Cellinker (via LIANA), NicheNet v2
ROBO4 (Roundabout homolog 4): listed by Cellinker (via LIANA), NicheNet v2